Organism: Homo sapiens

Steps:

Step 1: Ligand binds to TLR10
Equation: Ligand recognized by TLR10 [extracellular region] + 2 TLR10 [plasma membrane] → TLR10 homodimer bound to ligand [plasma membrane]
Microbal stimulation was shown to alter mRNA expression of TLR10 in human granulocytes, monocytes[Zarember KA and Godowski P 2002] and B cells[Bourke ED et al 2003]. However the natural ligand of TLR10 remains unknown.
Where:
  TLR10 homodimer bound to ligand = complex of TLR10 homodimer, Ligand recognized by TLR10
  TLR10 homodimer = complex of 2 TLR10
Evidence (PubMed): 15728506, 12689944, 11777946
Leads on, in another pathway, to: MyD88 forms a complex with the activated TLR receptor

Genes (sub-pathways included) (96): AGER, ALPK1, APP, ATF1, ATF2, BTRC, CASP8, CHUK, CREB1, CUL1, DUSP3, DUSP4, DUSP6, DUSP7, ECSIT, ELK1, FBXW11, FOS, HMGB1, IKBIP, IKBKB, IKBKG, IRAK1, IRAK2, IRAK4, JUN, LRRC14, MAP2K1, MAP2K3, MAP2K4, MAP2K6, MAP2K7, MAP3K1, MAP3K7, MAP3K8, MAPK1, MAPK10, MAPK11, MAPK14, MAPK3, MAPK7, MAPK8, MAPK9, MAPKAPK2, MAPKAPK3, MEF2A, MEF2C, MYD88, N4BP1, NFKB1, NFKB2, NFKBIA, NFKBIB, NKIRAS1, NKIRAS2, NLRC5, NLRX1, NOD1, NOD2, PELI1, PELI2, PELI3, PPP2CA, PPP2CB, PPP2R1A, PPP2R1B, PPP2R5D, RELA, RIPK2, RPS27A, RPS6KA1, RPS6KA2, RPS6KA3, RPS6KA5, S100A12, S100B, SAA1, SKP1, TAB1, TAB2, TAB3, TIFA, TLR10, TLR5, TNIP2, TP53, TRAF2, TRAF6, UBA52, UBB, UBC, UBE2N, UBE2V1, USP14, USP18, VRK3
Escherichia coli K-12 genes: fliC
Severe acute respiratory syndrome coronavirus 2 genes: N

Name of the pathway: Toll Like Receptor 10 (TLR10) Cascade
Reactome R-HSA-168142; GO: toll-like receptor 10 signaling pathway (GO:0034166)

Parent pathway: Toll-like Receptor Cascades
Sub-pathways:
- MyD88 cascade initiated on plasma membrane

Little is known about TLR10 ligands. It has been established that the receptor homodimerizes upon binding and signals in an MyD88-dependent manner (Hasan U et al 2005; Nyman T et al 2008). It may also heterodimerize with TLRs 1 and 2. It is expressed in a restricted fashion as a highly N-glycosylated protein detectable in B cells and dendritic cells.
Evidence (PubMed): 18332149, 15728506